# Sapropterin (INN)
KEGG drug D08505

[Properties]
- Formula: C9H15N5O3
- Exact mass: 241.1175
- Mol weight: 241.25

[Efficacy]
- Antihyperphenylalaninemia

[Classification]
- Anatomical Therapeutic Chemical (ATC) classification > A ALIMENTARY TRACT AND METABOLISM > A16 OTHER ALIMENTARY TRACT AND METABOLISM PRODUCTS > A16A OTHER ALIMENTARY TRACT AND METABOLISM PRODUCTS > A16AX Various alimentary tract and metabolism products > A16AX07 Sapropterin

[Comment]
- synthetic 6R-isomer of Tetrahydrobiopterin
- Drug for metabolic disease treatment
- ATC code: A16AX07
- Chemical structure group: DG00147
- Product (DG00147): D01798<JP/US>

[Cross-references]
- CAS: 62989-33-7
- PubChem: 96025190
- ChEBI: 59560
- PDB-CCD: H4B[PDBj]
- LigandBox: D08505
- J-GLOBAL: J463.663E
